superpathway of tetrahydroxyxanthone biosynthesis

Organisms with evidence: Glycine max, Centaurium erythraea, Clarkia breweri, Hypericum androsaemum
Source: PlantCyc 17.0

Identifier: PWY-13
Pathway class: Xanthone Biosynthesis
Sub-pathways: 1,3,6,7-tetrahydroxyxanthone biosynthesis (from benzoyl-CoA); tetrahydroxyxanthone biosynthesis (from 3-hydroxybenzoate)
Expected taxonomic range: Tracheophyta
References: PMID 11190384, 15179447, 10397461, 12391565, 11216850, 11882941, 9459298, 12795704, 12054436, 10731018, 12846828

Summary:
General Background: Xanthones are yellow pigments of phenolic origin restricted in occurrence to only a few families of higher plants and some fungi and lichens. The majority of xanthones is rarely glucosylated and has been found in basically two families of higher plants, the Clusiaceae (syn. Guttiferae) and Gentianaceae. Xanthones can be classified based on their oxygenation, prenylation and glucosylation pattern. The majority of xanthones isolated so far are of the tetraoxygenated-type which have been intensively studied in plants of the Guttiferae and Gentianaceae [PMID 11190384]. Xanthones posses a number of remarkable pharmacological traits and bioactivities (summarized in [PMID 11190384]) and have been used as, e.g. cardiovascular protective agents [PMID 15179447] and antitumor promotors [PMID 10397461]. Tetrahydroxylated xanthones can be induced by phytopathogens [PMID 12391565] and accumulate in calli and cell suspension upon treatment with plant hormones and supplements, such as naphtaleneacetic acid (NAA) in combination with kinetin. About the pathway: The biosynthesis of plant xanthones originates mainly from a mixed shikimate-acetate pathway, however xanthones entirely derived from acetate have also been reported in lower plants [PMID 11190384]. The main steps in the xanthone biosynthesis involve the condensation of shikimate and acetate moieties which constitute a benzophenone intermediate followed by a regioselective, oxidative mediated intra-molecular coupling to form the xanthone ring. The shikimate derivatives used as entry compounds for the tetrahydroxyxanthone biosynthesis differ in relation to the investigated plants (Hypericum androsaemum vs Centaurium erythraea) [PMID 11216850] [PMID 11882941]. These plants belong to different families that seem to have developed biosynthetic variants of the tetrahydroxyxanthone synthesis which involves enzymes of diverse regioselectivity and substrate preference and leads to varying intermediates [PMID 9459298]. The biosynthesis of tetrahydroxyxanthone via 3-hydroxybenzoate in Centaurium erythraea is obtained by the stepwise condensation of 3 malonyl-CoA and 3-hydroxybenzoyl-CoA to form an intermediate tetrahydroxybenzophenone. The biosynthesis of tetrahydroxyxanthone via benzoate in Hypericum androsaemum is different from the Centaurium erythraea variant (tetrahydroxyxanthone biosynthesis (from 3-hydroxybenzoate)) with regard to the regiospecificity and substrate usage of the involved enzymes. The benzophenone synthase prefers benzoyl-CoA [PMID 12795704], which in turn is provided by the catalytic action of a 3-hydroxybenzoate:coenzyme A ligase using benzoic acid [PMID 12054436] [PMID 9459298]. The new intermediate, 2,4,6-trihydroxybenzophenone is further hydroxylated and converted to the 2,3',4,6-tetrahydroxyphenone intermediate, common to both pathways. The crucial step in this biosynthesis is the cyclization of the benzophenone to a xanthone, catalyzed by xanthon synthases. While in Centaurium erythraea the xanthone synthase converts this tetrahydroxybenzophenone intermediate regioselective to 1,3,5-trihydroxyxanthone the xanthone synthase of Hypericum androsaemum converts it to the 1,3,7-trihydroxyxanthone. The last step in the biosynthesis of the tetrahydroxyxanthones is the introduction of a hydroxyl group to the C-ring of the xanthone skeleton. This reaction is carried out by the plant-specific Cytochrome P450-dependend monooxygenase xanthone-6-hydroxylase to form 1,3,5,6-tetrahydroxyxanthone in Centaurium erythraea and 1,3,6,7-tetrahydroxyxanthone in Hypericum androsaemum [PMID 10731018]. Another representative of the Gentianaceae, chirayta (Swertia chirata), again hydroxylates 1,3,5-trihydroxyxanthone in the 8-position of the C-ring resulting in the major xanthone of this species 1,3,5,8-tetrahydroxyxanthone [PMID 12846828]. However, the enzyme and corresponding reaction involved remains to be characterized.

Steps:
[1,3,6,7-tetrahydroxyxanthone biosynthesis (from benzoyl-CoA)]
1. H+ + malonyl-CoA + benzoyl-CoA => 2,4,6-trihydroxybenzophenone + coenzyme A + CO2 (EC 2.3.1.220; RXN-7481)
   enzyme: benzophenone synthase [Hypericum androsaemum], gene not recorded
2. 2,4,6-trihydroxybenzophenone + dioxygen + a reduced [NADPH-hemoprotein reductase] => 2,3',4,6-tetrahydroxybenzophenone + an oxidized [NADPH-hemoprotein reductase] + H2O (EC 1.14.14; RXN-7482)
   enzyme: benzophenone-3'-hydroxylase [Hypericum androsaemum], gene not recorded; inhibited by plumbagin, carbon monoxide
3. 2,3',4,6-tetrahydroxybenzophenone + a reduced [NADPH-hemoprotein reductase] + dioxygen => 1,3,7-trihydroxyxanthone + an oxidized [NADPH-hemoprotein reductase] + H2O + H+ (EC 1.14.14; RXN-7483)
   enzyme: xanthone synthase [Hypericum androsaemum], gene not recorded; inhibited by plumbagin, carbon monoxide
4. 1,3,7-trihydroxyxanthone + a reduced [NADPH-hemoprotein reductase] + dioxygen => 1,3,6,7-tetrahydroxyxanthone + an oxidized [NADPH-hemoprotein reductase] + H2O (EC 1.14.14; RXN-7485)
   enzyme: xanthone-6-hydroxylase [Hypericum androsaemum], gene not recorded; inhibited by tetcyclacis, carbon monoxide, plumbagin
[tetrahydroxyxanthone biosynthesis (from 3-hydroxybenzoate)]
5. 3-hydroxybenzoate + coenzyme A + ATP => 3-hydroxybenzoyl-CoA + pyrophosphate + AMP (EC 6.2.1.37; RXN-7488)
   enzyme: 3-hydroxybenzoate-Coenzyme A ligase [Centaurium erythraea], gene not recorded; inhibited by Ca2+
6. H+ + 3-hydroxybenzoyl-CoA + malonyl-CoA => CO2 + 2,3',4,6-tetrahydroxybenzophenone + coenzyme A (EC 2.3.1.151; 2.3.1.151-RXN)
   enzyme: benzophenone synthase [Centaurium erythraea], gene not recorded
7. 2,3',4,6-tetrahydroxybenzophenone + a reduced [NADPH-hemoprotein reductase] + dioxygen => 1,3,5-trihydroxyxanthone + an oxidized [NADPH-hemoprotein reductase] + H2O + H+ (EC 1.14.14; RXN-7484)
   enzyme: xanthone synthase [Centaurium erythraea], gene not recorded; inhibited by plumbagin, carbon monoxide
8. 1,3,5-trihydroxyxanthone + a reduced [NADPH-hemoprotein reductase] + dioxygen => 1,3,5,6-tetrahydroxyxanthone + an oxidized [NADPH-hemoprotein reductase] + H2O (EC 1.14.14; RXN-7487)
   enzyme: xanthone-6-hydroxylase [Centaurium erythraea], gene not recorded; activated by tetcyclacis (allosteric); inhibited by plumbagin, carbon monoxide
9. 1,3,5-trihydroxyxanthone + a reduced [NADPH-hemoprotein reductase] + dioxygen => 1,3,5,8-tetrahydroxyxanthone + an oxidized [NADPH-hemoprotein reductase] + H2O (EC 1.14.14; RXN-7486)
   no enzyme is linked to this step in the database
   follows step 7
